Ortholog: inner membrane protein
KEGG ortholog K06143
Symbol: creD

## Functional classification
  KEGG Orthology (KO) > Not Included in Pathway or Brite > Unclassified: signaling and cellular processes > Structural proteins

## Genes in model organisms
  Escherichia coli K-12 MG1655: creD
  Pseudomonas aeruginosa PAO1: creD

## Cross-references
  COG: COG4452
